Schulz2009_Th1_differentiation (BioModels BIOMD0000000215)

Organism: Mus musculus
Publication: PMID 19409816
Annotated as: GO:0030217

This a model from the article:
Sequential polarization and imprinting of type 1 T helper lymphocytes by interferon-gamma and interleukin-12.
Schulz EG, Mariani L, Radbruch A, Höfer T. Immunity.2009;30(5):666-8. 19409816,
Abstract:
Differentiation of naive T lymphocytes into type I T helper (Th1) cells requires interferon-gamma and interleukin-12. It is puzzling that interferon-gamma induces the Th1 transcription factor T-bet, whereas interleukin-12 mediates Th1 cell lineage differentiation. We use mathematical modeling to analyze the expression kinetics of T-bet, interferon-gamma, and the IL-12 receptor beta2 chain (IL-12Rbeta2) during Th1 cell differentiation, in the presence or absence of interleukin-12 or interferon-gamma signaling. We show that interferon-gamma induced initial T-bet expression, whereas IL-12Rbeta2 was repressed by T cell receptor (TCR) signaling. The termination of TCR signaling permitted upregulation of IL-12Rbeta2 by T-bet and interleukin-12 signaling that maintained T-bet expression. This late expression of T-bet, accompanied by the upregulation of the transcription factors Runx3 and Hlx, was required to imprint the Th cell for interferon-gamma re-expression. Thus initial polarization and subsequent imprinting of Th1 cells are mediated by interlinked, sequentially acting positive feedback loops of TCR-interferon-gamma-Stat1-T-bet and interleukin-12-Stat4-T-bet signaling.
The original model was created by:
Edda G. Schulz
Theoretical Biophysics, Institute of Biology, Humboldt Universität, Invalidenstrasse 42, 10115 Berlin, Germany.

Compartments: compartment (size 1) GO:0005623

Species
- Tbet_mRNA: initial 0.044; CHEBI:33699; KEGG C00046; UniProt Q9JKD8 Tbx21
- Ifn_mRNA: initial 0; CHEBI:33699; KEGG C00046; UniProt P01580 Ifng
- Ag: initial 1; fixed; GO:0050862
- Ifn_Prot: initial 0; UniProt P01580 Ifng
- Rec_Prot: initial 0; UniProt P97378 Il12rb2
- Tbet_Prot: initial 44; UniProt Q9JKD8 Tbx21
- Rec_mRNA: initial 0; UniProt P97378 Il12rb2; CHEBI:33699; KEGG C00046

Reactions
1. Tbet IFN dependend transcription (transcription): (nothing) => Tbet_mRNA
   modifiers: Ag (raises the rate), Ifn_Prot (raises the rate)
   rate = compartment * function_1(Ag, K1, Ifn_Prot, K2, a2)
   with K1 = 0.46, K2 = 2.1, a2 = 0.42
   GO:0003700, GO:0009299
2. Tbet Receptor dependent transcription (transcription): (nothing) => Tbet_mRNA
   modifier: Rec_Prot (raises the rate)
   rate = compartment * function_2(a3, Rec_Prot)
   with a3 = 0.00051
   GO:0003700, GO:0009299
3. Tbet basal expression (transcription): (nothing) => Tbet_mRNA
   rate = compartment * function_3(a1)
   with a1 = 0.044
   GO:0009299
4. Tbet mRNA degradation (degradation): Tbet_mRNA => (nothing)
   rate = compartment * gamma_Tbet * Tbet_mRNA
   with gamma_Tbet = 1
   GO:0006402
5. Tbet protein degradation (degradation): Tbet_Prot => (nothing)
   rate = compartment * delta_Tbet * Tbet_Prot
   with delta_Tbet = 0.1
   GO:0030163
6. Rec_mRNA degradation (degradation): Rec_mRNA => (nothing)
   rate = compartment * gamma_Rec * Rec_mRNA
   with gamma_Rec = 1
   GO:0006402
7. Rec_Prot degradation (degradation): Rec_Prot => (nothing)
   rate = compartment * delta_Rec * Rec_Prot
   with delta_Rec = 0.1
   GO:0030163
8. IFN_mRNA degradation (degradation): Ifn_mRNA => (nothing)
   rate = compartment * gamma_IFN * Ifn_mRNA
   with gamma_IFN = 1
   GO:0006402
9. IFN_Prot degradation (degradation): Ifn_Prot => (nothing)
   rate = compartment * delta_IFN * Ifn_Prot
   with delta_IFN = 1
   GO:0030163
10. Tbet Translation (translation): (nothing) => Tbet_Prot
   modifier: Tbet_mRNA (raises the rate)
   rate = compartment * function_4(b, Tbet_mRNA)
   with b = 100
   GO:0006412
11. IFN tranlation (translation): (nothing) => Ifn_Prot
   modifier: Ifn_mRNA (raises the rate)
   rate = compartment * function_4(b, Ifn_mRNA)
   with b = 100
   GO:0006412
12. Rec translation (translation): (nothing) => Rec_Prot
   modifier: Rec_mRNA (raises the rate)
   rate = compartment * function_4(b, Rec_mRNA)
   with b = 100
   GO:0006412
13. Rec Transcription (transcription): (nothing) => Rec_mRNA
   modifiers: Tbet_Prot (raises the rate), Ag (lowers the rate)
   rate = compartment * function_5(a4, Tbet_Prot, K4, Ag)
   with a4 = 0.0028, K4 = 0.013
   GO:0006351
14. IFN transcription (transcription): (nothing) => Ifn_mRNA
   modifiers: Tbet_Prot (raises the rate), Rec_Prot (raises the rate), Ag (raises the rate)
   rate = compartment * function_6(a5, Tbet_Prot, K5, Rec_Prot, K6, Ag, K7)
   with a5 = 3.7, K5 = 0.029, K6 = 66, K7 = 0.014
   GO:0006351

Rules and equations
- Ag = 1 - time^10 / (34^10 + time^10)

Functions
- function_1(Ag, K1, Ifn_Prot, K2, a2) = a2 * Ag / (K1 + Ag) * Ifn_Prot / (K2 + Ifn_Prot)
- function_3(a1) = a1
- function_2(a3, Rec_Prot) = a3 * Rec_Prot
- function_4(b, mRNA) = b * mRNA
- function_5(a4, Tbet_Prot, K4, Ag) = a4 * Tbet_Prot * K4 / (K4 + Ag)
- function_6(a5, Tbet_Prot, K5, Rec_Prot, K6, Ag, K7) = a5 * Tbet_Prot / (K5 + Tbet_Prot) * Rec_Prot / (K6 + Rec_Prot) * Ag / (K7 + Ag)